tetracosapentaenoic acid
Mus musculus, Comparative Toxicogenomics Database, MeSH C099830

Interactions in context:
- [APP protein mutant form co-treated with PSEN1 protein mutant form] results in decreased abundance of tetracosapentaenoic acid (PMID 39172838)
- PF-06840003 inhibits the reaction [[APP protein mutant form co-treated with PSEN1 protein mutant form] results in decreased abundance of tetracosapentaenoic acid] (PMID 39172838)
